# gentamicin X2 methyltransferase
KEGG ortholog K20594
Symbol: genK, gacD, gntK
EC: 2.1.1.390

## Reactions catalysed
- Gentamicin X2 + 2 S-Adenosyl-L-methionine + Reduced acceptor <=> Antibiotic G-418 + 5'-Deoxyadenosine + L-Methionine + S-Adenosyl-L-homocysteine + Acceptor (R13180)

## Pathways
- Neomycin, kanamycin and gentamicin biosynthesis (map00524)
- Biosynthesis of secondary metabolites (map01110)

## Functional classification
- Enzymes > 2. Transferases > 2.1  Transferring one-carbon groups > 2.1.1  Methyltransferases > 2.1.1.390  gentamicin X2 methyltransferase

## Cross-references
- COG: COG1032

## References
- Kim HJ et al. GenK-catalyzed C-6' methylation in the biosynthesis of gentamicin: isolation and characterization of a cobalamin-dependent radical SAM enzyme. J Am Chem Soc 135:8093-6 (2013) doi:10.1021/ja312641f
